Essential Oils and Their Compounds as Potential Anti-Influenza Agents
Essential Oils and Their Compounds as Potential Anti-Influenza Agents. Ayodeji Oluwabunmi Oriola, et al. Molecules. 2022 Nov;27(22):7797. PMC9693178, F5

Inhibition of TAP1 expression (pathway inhibition) by germacrone, a lead antiviral essential oil compound against the influenza A (H1N1) virus, and its replication: a mechanism of action. Nuclear factor kappa-light-chain-enhancer of activated B cells (NF-κB), interferons (IFNs), and interferon regulatory factors (IRFs) regulate many aspects of innate and adaptive immune responses, including driving anti-viral responses. Interferon stimulating genes (ISGs) are critical effectors of IFN response to viral infection. Transcription factor (AP-1) regulates the inflammatory gene expression in response to viral infections. The transporter associated with antigen processing 1 (TAP1), transforming growth factor-β-activated kinase 1 (TAK1), and TAK1 binding protein (TAB) are also involved. The illustration was adapted from Li et al. [] and redrawn with copyright permission by © Elsevier BV, The Netherlands, 2020.

Automatic matches of the figure's words to Homo sapiens gene names (unchecked): NFKB1, TRIM63, FOS, FOSB, JUN, JUNB, JUND, IFNA1, SMOC1, TAP1, SEC14L2
